MNXR189410: glycerol dehydrogenase (acceptor)

Reaction: AH2 (MNXM1105763) + dihydroxyacetone (MNXM460) = A (MNXM35) + glycerol (MNXM89612)
Not balanced or not checked.
Compounds:
- AH2 (MNXM1105763; chebi:17499), H4*, charge 0, SMILES [H][*]([H])([H])[H]
- dihydroxyacetone (MNXM460; chebi:16016), C3H6O3, charge 0, SMILES O=C(CO)CO
- A (MNXM35; chebi:13193), H4*, charge 0, SMILES [H][*]([H])([H])[H]
- glycerol (MNXM89612; chebi:17754), C3H8O3, charge 0, SMILES OCC(O)CO
EC numbers: 1.1.99.22 (glycerol dehydrogenase (acceptor))

The same reaction in each source database:
- Rhea 17493: glycerol + A = dihydroxyacetone + AH2
